Protein: FER (FER tyrosine kinase)
Species: Homo sapiens
Database: PhosphoSitePlus regulatory sites
Protein type: EC 2.7.10.2; KINASE; Kinase, protein; Oncoprotein; Protein kinase, TK; Protein kinase, tyrosine (non-receptor)
UniProt: P16591

Modified sites with a known effect (3):
- Y402 phosphorylation: EPPPVVNyEEDARSV | process: cell motility, inhibited | PMID 37196766
- Y615 phosphorylation: EAKILKQyDHPNIVK | domain PK_Tyr_Ser-Thr | function: enzymatic activity, induced | PMID 19159681
- Y714 phosphorylation: RQEDGGVySSSGLKQ | domain PK_Tyr_Ser-Thr | function: enzymatic activity, induced | PMID 19159681
